CMKLR1 (Homo sapiens): relations recorded in Comparative Toxicogenomics Database
This database curates links between chemicals and genes. Its gene-to-gene pairs are inferred by rule, often only because both genes are linked to the same chemical, so the cited papers may not show a direct effect.

CMKLR1 has its expression controlled by ESR2 [PMID 20404318].
CMKLR1 is affected by 17beta-estradiol [PMID 20404318]; 8-Br-cAMP [PMID 20147733]; Arsenic Trioxide [PMID 25258189]; N-methyl-4-phenylpyridinium [PMID 32870474]; S-(1,2-dichlorovinyl)-L-cysteine [PMID 35811015]; Zinc deficiency [PMID 16979875, 18356318]; benzo[a]pyrene [PMID 27901495]; cisplatin [PMID 30871063]; coumarin [PMID 35688186]; doxorubicin [PMID 29803840]; entinostat [PMID 32870474]; lead(0) [PMID 31636367]; lipopolysaccharide [PMID 35811015]; nickel atom [PMID 23195993, 24768652]; niclosamide [PMID 36318118]; ozone [PMID 35430440]; phorbol 13-acetate 12-myristate [PMID 16979875]; rotenone [PMID 29955902, 32870474]; sodium arsenite [PMID 28589171]; triclosan [PMID 30510588]; valproic acid [PMID 25979313].